Tretinoin
Homo, Comparative Toxicogenomics Database, MeSH D014212

Tretinoin results in increased expression of mRNA:
- CYP11A1, HSD3B1, STAR (PMID 19744992)
